acetyl-CoA:5-methylthio-2-oxopentanoate C-acetyltransferase (thioester-hydrolysing, carboxymethyl-forming)
KEGG reaction R08623

[Equation]
2-Oxo-5-methylthiopentanoic acid + Acetyl-CoA + H2O <=> 2-(3'-Methylthio)propylmalic acid + CoA

[Compounds]
H2O (C00001, H2O)
CoA (C00010, C21H36N7O16P3S)
Acetyl-CoA (C00024, C23H38N7O17P3S)
2-Oxo-5-methylthiopentanoic acid (C17211, C6H10O3S)
2-(3'-Methylthio)propylmalic acid (C17214, C8H14O5S)

[Substrate-product pairs]
CoA / Acetyl-CoA (RC00004)
2-Oxo-5-methylthiopentanoic acid / 2-(3'-Methylthio)propylmalic acid (RC00067)

[Pathways]
Glucosinolate biosynthesis (map00966)
2-Oxocarboxylic acid metabolism (map01210)

[Enzymes]
methylthioalkylmalate synthase (EC 2.3.3.17)

[Orthologs]
methylthioalkylmalate synthase 1 (MAM1, IMS3, K15741): Arabidopsis MAM1
methylthioalkylmalate synthase 3 (MAM3, IMS2, K15742): Arabidopsis IMS2
